Curated chemical-gene interactions, Comparative Toxicogenomics Database
Organism: Oncorhynchus mykiss

The compound results in increased expression of mRNA:
- CXCL8, CYP1A1, IL1B, PTGS2, TGFB1, TNF (PMID 21689742)

Compound: acetyl methyl tetramethyl tetralin (MeSH C033116)
